Target: LRRC37A
Organism: Homo sapiens
Identifier: A6NMS7
Protein name: Leucine-rich repeat-containing protein 37A

Regulation collected from pathway and interaction resources:
1. FOXP3 (Forkhead box protein P3) regulates transcription of LRRC37A [HTRIdb; PMID 20554955]

Intercellular roles and location: cell surface, plasma membrane transmembrane, transmembrane